Lactose operon repressor (lacI, UniProt P03023)

Organism: Escherichia coli K-12

Regulation
Lactose operon repressor inhibits (-)  RNA polymerase sigma 70

Function
Repressor of the lactose operon. Binds allolactose as an inducer.